MNXR206046: reaction in the MetaNetX namespace

Reaction: 2,3-Dihydroxypropyl octadec-9-enoate (MNXM1373111) + R total (MNXM1563866) = diglyceride (MNXM1560580) + H2O (WATER)
Not balanced or not checked.
Compounds:
- 2,3-Dihydroxypropyl octadec-9-enoate (MNXM1373111; chebi:180958), C21H40O4, charge 0, SMILES CCCCCCCCC=CCCCCCCCC(=O)OCC(O)CO
- R total (MNXM1563866; vmhM:Rtotal), CO2*, charge -1, SMILES [*]C(=O)[O-]
- diglyceride (MNXM1560580; vmhM:dag_hs), C47H68O5, charge 0, SMILES CCC=CCC=CCC=CCC=CCC=CCC=CCCC(=O)OCC(CO)OC(=O)CCC=CCC=CCC=CCC=CCC=CCC=CCC
- H2O (WATER; mnx:WATER), H2O, charge 0, SMILES [H]O[H]

The same reaction in each source database:
- VMH MAGOLE_HSe: Water + diglyceride => h + R total + 1-Oleoylglycerol
